MNXR169556: reaction in the MetaNetX namespace

Reaction: prostaglandin A2-S-(R)-glutathione = glutathione + prostaglandin A2
Mass and charge balanced.
Compounds:
- prostaglandin A2-S-(R)-glutathione (MNXM163562; chebi:133768), C30H45N3O10S, charge -2, SMILES CCCCC[C@H](O)/C=C/[C@H]1[C@H](SC[C@H](NC(=O)CC[C@H]([NH3+])C(=O)[O-])C(=O)NCC(=O)[O-])CC(=O)[C@@H]1C/C=C\CCCC(=O)[O-]
- glutathione (MNXM490899; chebi:57925), C10H16N3O6S, charge -1, SMILES [NH3+][C@@H](CCC(=O)N[C@@H](CS)C(=O)NCC(=O)[O-])C(=O)[O-]
- prostaglandin A2 (MNXM7702; chebi:133370), C20H29O4, charge -1, SMILES CCCCC[C@H](O)/C=C/[C@H]1C=CC(=O)[C@@H]1C/C=C\CCCC(=O)[O-]

The same reaction in each source database:
- Rhea 50796: prostaglandin A2 + glutathione = prostaglandin A2-S-(R)-glutathione
